MNXR194338: reaction in the MetaNetX namespace

Reaction: adenosine 3',5'-bisphosphate (MNXM1103458) + S-acetyl-4'-phosphopantetheine (MNXM1112486) + 2 H(+) (MNXM1) = acetyl-CoA (MNXM1104266) + H2O (WATER)
Mass and charge balanced.
Compounds:
- adenosine 3',5'-bisphosphate (MNXM1103458; chebi:58343), C10H11N5O10P2, charge -4, SMILES NC1=NC=NC2=C1N=CN2[C@@H]1O[C@H](COP(=O)([O-])[O-])[C@@H](OP(=O)([O-])[O-])[C@H]1O
- S-acetyl-4'-phosphopantetheine (MNXM1112486; chebi:156266), C13H23N2O8PS, charge -2, SMILES CC(=O)SCCNC(=O)CCNC(=O)[C@H](O)C(C)(C)COP(=O)([O-])[O-]
- H(+) (MNXM1; mnx:PROTON), H, charge 1, SMILES [H+]
- acetyl-CoA (MNXM1104266; chebi:57288), C23H34N7O17P3S, charge -4, SMILES CC(=O)SCCNC(=O)CCNC(=O)[C@H](O)C(C)(C)COP(=O)([O-])OP(=O)([O-])OC[C@H]1O[C@@H](N2C=NC3=C2N=CN=C3N)[C@H](O)[C@@H]1OP(=O)([O-])[O-]
- H2O (WATER; mnx:WATER), H2O, charge 0, SMILES [H]O[H]

The same reaction in each source database:
- Rhea 64992: acetyl-CoA + H2O = S-acetyl-4'-phosphopantetheine + adenosine 3',5'-bisphosphate + 2 H(+)
